LINC02257 (Homo sapiens): relations recorded in Comparative Toxicogenomics Database

LINC02257 is affected by O-methyleugenol [PMID 32234424]; sodium arsenite [PMID 34032870].